SNPeffect: identifying functional roles of SNPs using metabolic networks
SNPeffect: identifying functional roles of SNPs using metabolic networks. Debolina Sarkar, et al. Plant J. 2020 Jul;103(2):512-531. PMC9328443, F3

Functional SNPs in the purine biosynthesis pathway of A. thaliana in three representative genotypes.Distribution of SNPs in three representative genotypes which have a low (RGR = 0.118), average (RGR = 0.475), and high (RGR = 2.02) growth rate. Metabolite names are shown in blue (with relative metabolite levels shown in cyan below them, wherever available), gene IDs in black and corresponding enzymes in orange. Activating SNPs are marked in green and inactivating SNPs in red, below the gene that they feature in. The net fold‐change in flux (increase/decrease) through a reaction due to SNPs is given next to it, with a flux increase shown in green with an upward arrow and a flux decrease shown in red with a downward arrow. AIR, 5‐aminoimidazole ribonucleotide; AICAR, aminoimidazole carboxamide ribonucleotide; AICAR transformylase, phosphoribosyl aminoimidazole carboxamide formyltransferase; FAICAR, 5‐phosphoribosyl‐formamido‐carboxamide; FGAR, 5‐phosphoribosyl‐N‐formylglycinamide; GAR, 5‐phospho‐β‐d‐ribosyl‐glycinamide; GAR synthetase, phosphoribosylamine—glycine ligase; GAR TFase, phosphoribosylglycinamide formyltransferase; PRA, 5‐P‐β‐d‐ribosyl‐amine; THF, tetrahydrofolate.

Text mining of the figure suggests these Homo sapiens genes: GAN, AIR, RGR
